Biosynthesis of Flavokermesic acid in Streptomyces sp. R1128

Organism: Streptomyces sp. R1128 (NCBI taxon 140437)
Biosynthetic class: PKS, Type III (ketide length 8; cyclases AAG30197.1, AAG30196.1)
Locus: AY567707.1, positions 1-1212. Evidence linking the locus to the compound: Heterologous expression [doi:10.1038/s41598-018-30816-9]
Locus: AF293442.1, positions 10903-12179. Evidence linking the locus to the compound: Heterologous expression [doi:10.1038/s41598-018-30816-9]
Annotation: completeness complete, quality high, entry pending.

Compounds
- Flavokermesic acid: SMILES CC1=C2C(=CC(=C1C(=O)O)O)C(=O)C3=C(C2=O)C(=CC(=C3)O)[O-]; structure evidence: MS/MS [doi:10.1038/s41598-018-30816-9]

Genes, in cluster order
- AAT48709.1 (403 aa, + strand): octaketide synthase. predicted role: biosynthetic; domains Chal_sti_synt_N, Chal_sti_synt_C

References: doi:10.1038/s41598-018-30816-9